Organism: Homo sapiens
Source: CORUM
Cell line: EUFA1341 cells
Purification: anti tag coimmunoprecipitation
Reference: PMID 24141787

Subunits (5):
- RAD51 (RAD51 recombinase): DNA repair protein RAD51 homolog 1
- BRCA2 (BRCA2 DNA repair associated): Breast cancer type 2 susceptibility protein
- PALB2 (partner and localizer of BRCA2): Partner and localizer of BRCA2
- RAD51C (RAD51 paralog C): DNA repair protein RAD51 homolog 3
- XRCC3 (X-ray repair cross complementing 3): DNA repair protein XRCC3

Complex: BRCA2-PALB2-RAD51-RAD51C-XRCC3 complex
The HR-complex functions in DNA double-strand break-induced DNA repair by homologous recombination.
Synonyms: HR complex
Functions: double-strand break repair via homologous recombination
Disease: Germ-line mutations in the BRCA2, PALB2 and RAD51C DNA repair genes have an increased lifetime risk of developing breast, ovarian and other cancers; bi-allelic mutations in these genes clinically manifest as Fanconi anemia.
